mt-Nd1 (MGI:MGI:101787)
Organism: Mus musculus
Type: Gene Ontology causal activity model

Other statements:
- mt-Nd1 (located in mitochondrion) [PMID 18614015]